# SAM regulon

Organism: Clostridium beijerincki NCIMB 8052
Source: RegPrecise 3
Regulator type: RNA regulatory element
Size: 9 genes in 5 operons
Method: comparative genomics reconstruction; positions are relative to the first gene's start codon

Regulated operons:
- metK. Element: TCTTATCAAGAGAGG... at -333 (score 88.5). Genes: metK (Cbei_0428): S-adenosylmethionine synthetase (EC 2.5.1.6).
- metY. Element: TTTTATCAAGAAAGG... at -312 (score 92.4). Genes: metY (Cbei_0766): O-acetylhomoserine sulfhydrylase (EC 2.5.1.49) / O-succinylhomoserine sulfhydrylase (EC 2.5.1.48).
- metI-metC. Element: TCTTATTAAGAGCGG... at -254 (score 85.4). Genes: metI (Cbei_0239): Cystathionine gamma-synthase (EC 2.5.1.48); metC (Cbei_0240): Cystathionine beta-lyase (EC 4.4.1.8).
- msd-metH. Element: ACTTATCAAGAGTGG... at -266 (score 92.7). Genes: msd (Cbei_1401): Methionine synthase activation domain (EC 2.1.1.13); metH (Cbei_1402): 5-methyltetrahydrofolate--homocysteine methyltransferase (EC 2.1.1.13).
- metN-metP-metQ. Element: TCTTATCGAGAGCGG... at -261 (score 84.2). Genes: metN (Cbei_0636): Methionine ABC transporter ATP-binding protein; metP (Cbei_0637): Methionine ABC transporter permease protein; metQ (Cbei_0638): Methionine ABC transporter substrate-binding protein.

Biological process: Methionine biosynthesis
Effector: S-adenosylmethionine
Regulator family: RF00162
Regulog: SAM - Clostridiaceae
